Wnt/Beta-catenin signaling pathway in liver biology and disease
The Wnt/β-catenin signaling pathway in liver biology and disease. Jaideep Behari. Expert Rev Gastroenterol Hepatol. ;4(6):745-756. PMC3298845, F1

(A) In the absence of Wnt signaling and in the presence of inhibitors such as Dikkopf, β-catenin is complexed with the degradation complex consisting of Axin, adenomatous polyposis coli protein and glycogen synthase kinase 3β. Phosphorylation of β-catenin by CK and GSK3β targets β-catenin for proteasomal degradation. At the cell membrane, β-catenin participates in the formation of adherens junctions by binding to E-cadherin, and also binds to the hepatocyte growth factor receptor Met (not shown). (B) Wnt signaling is activated by binding of the Wnt ligand to its receptor Frizzled and coreceptor low-density lipoprotein receptor-related protein 5/6, which recruits the protein disheveled and the β-catenin degradation complex. As a result, β-catenin remains unphosphorylated and accumulates in the cytoplasm and is available for translocation to the nucleus. In the nucleus, it binds to the T-cell factor/lymphoid enhancer factor family of transcription factors to activate target gene expression.APC: Adenomatous polyposis coli protein; LRP: Lipoprotein receptor-related protein; TCF: T-cell factor.

Possible Homo sapiens genes, matched automatically to the figure's text: LRP6, LRP5, CTNNB1, CDH1, APC
